ModelSEED biochemistry: EC 2.4.1 (part 6 of 14)

1594 reactions.

Galactinol-raffinose galactosyltransferase (rxn33454): Melitose + Galactinol <=> L-Inositol + Stachyose. EC 2.4.1.67; dG'0 -0.8 +/- 0.0 kcal/mol (openTECR); KEGG R03418, R06042; MetaCyc 2.4.1.67-RXN; Rhea 20776, 20777, 20778, 20779; also called 1-alpha-D-Galactosyl-myo-inositol:raffinose galactosyltransferase; 1-alpha-D-galactosyl-myo-inositol:raffinose galactosyltransferase; alpha-D-galactosyl-(1->3)-1D-myo-inositol:raffinose galactosyltransferase; alpha-D-galactosyl-(1->3)-myo-inositol:raffinose galactosyltransferase; obsolete duplicate of rxn02451, rxn33456, rxn33468, rxn34773, rxn37930
Galactinol-raffinose galactosyltransferase (rxn33456): Melitose + Galactinol <=> L-Inositol + Stachyose. EC 2.4.1.67; dG'0 -0.8 +/- 0.0 kcal/mol (openTECR); KEGG R03418, R06042; MetaCyc 2.4.1.67-RXN; Rhea 20776, 20777, 20778, 20779; also called 1-alpha-D-Galactosyl-myo-inositol:raffinose galactosyltransferase; 1-alpha-D-galactosyl-myo-inositol:raffinose galactosyltransferase; alpha-D-galactosyl-(1->3)-1D-myo-inositol:raffinose galactosyltransferase; alpha-D-galactosyl-(1->3)-myo-inositol:raffinose galactosyltransferase; obsolete duplicate of rxn02451, rxn33454, rxn33468, rxn34773, rxn37930
Galactinol-raffinose galactosyltransferase (rxn33468): Melitose + Galactinol <=> L-Inositol + Stachyose. EC 2.4.1.67; dG'0 -0.8 +/- 0.0 kcal/mol (openTECR); KEGG R03418, R06042; MetaCyc 2.4.1.67-RXN; Rhea 20776, 20777, 20778, 20779; also called 1-alpha-D-Galactosyl-myo-inositol:raffinose galactosyltransferase; 1-alpha-D-galactosyl-myo-inositol:raffinose galactosyltransferase; alpha-D-galactosyl-(1->3)-1D-myo-inositol:raffinose galactosyltransferase; alpha-D-galactosyl-(1->3)-myo-inositol:raffinose galactosyltransferase; obsolete duplicate of rxn02451, rxn33454, rxn33456, rxn34773, rxn37930
galactinol---raffinose galactosyltransferase (rxn34773): Melitose + Galactinol <=> L-Inositol + Stachyose. EC 2.4.1.67; dG'0 -0.8 +/- 0.0 kcal/mol (openTECR); KEGG R03418, R06042; MetaCyc 2.4.1.67-RXN; Rhea 20776, 20777, 20778, 20779; also called 1-alpha-D-Galactosyl-myo-inositol:raffinose galactosyltransferase; 1-alpha-D-galactosyl-myo-inositol:raffinose galactosyltransferase; Galactinol-raffinose galactosyltransferase; alpha-D-galactosyl-(1->3)-1D-myo-inositol:raffinose galactosyltransferase; obsolete duplicate of rxn02451, rxn33454, rxn33456, rxn33468, rxn37930
2.4.1.67-RXN.e (rxn37930): Melitose + Galactinol <=> L-Inositol + Stachyose. EC 2.4.1.67; dG'0 -0.8 +/- 0.0 kcal/mol (openTECR); KEGG R03418, R06042; MetaCyc 2.4.1.67-RXN; Rhea 20776, 20777, 20778, 20779; also called 1-alpha-D-Galactosyl-myo-inositol:raffinose galactosyltransferase; 1-alpha-D-galactosyl-myo-inositol:raffinose galactosyltransferase; Galactinol-raffinose galactosyltransferase; alpha-D-galactosyl-(1->3)-1D-myo-inositol:raffinose galactosyltransferase; obsolete duplicate of rxn02451, rxn33454, rxn33456, rxn33468, rxn34773
GDP-L-fucose-glycoprotein fucosyltransferase (rxn17611): GDP-beta-L-fucose + GnGn-GP <=> GDP + 2 H+ + N4-{N-acetyl-beta-D-glucosaminyl-(1,2)-alpha-D-mannosyl-(1,3)-[N-acetyl-beta-D-glucosaminyl-(1,2)-alpha-D-mannosyl-(1,6)]-beta-D-mannosyl-(1,4)-N-acetyl-beta-D-glucosaminyl-(1,4)-[alpha-L-fucosyl-(1,6)]-N-acetyl-beta-D-glucosaminyl}asparagine. EC 2.4.1.68; MetaCyc 2.4.1.68-RXN; also called FucT; GDP-L-Fuc:N-acetyl-beta-D-glucosaminide alpha1->6fucosyltransferase; GDP-fucose-glycoprotein fucosyltransferase; glycoprotein 6-alpha-L-fucosyltransferase; not balanced as written (MI:O:-1/R:2|CI:2)
unnamed reaction (rxn42886): GDP-beta-L-fucose + 2-2-N-linked-Glycan <=> GDP + H+ + N4-{N-acetyl-beta-D-glucosaminyl-(1,2)-alpha-D-mannosyl-(1,3)-[N-acetyl-beta-D-glucosaminyl-(1,2)-alpha-D-mannosyl-(1,6)]-beta-D-mannosyl-(1,4)-N-acetyl-beta-D-glucosaminyl-(1,4)-[alpha-L-fucosyl-(1,6)]-N-acetyl-beta-D-glucosaminyl}asparagine. EC 2.4.1.68; MetaCyc 2.4.1.68-RXN
GDP-L-fucose:beta-D-galactosyl-R 2-fucosyltransferase (rxn06581): GDP-L-fucose + beta-D-Galactosyl-R <=> GDP + H+ + alpha-L-Fucosyl-1,2-beta-D-galactosyl-R. EC 2.4.1.69; KEGG R04081
alpha-(1->2)-L-fucosyltransferase (rxn19748): GUANOSINE_DIPHOSPHATE_FUCOSE + Lactotetraosylceramides <=> GDP + H+ + III2-a-Fucosyllactotetraosylceramides. EC 2.4.1.69; MetaCyc GALACTOSIDE-2-L-FUCOSYLTRANSFERASE-RXN; also called GDP fucose-lactose fucosyltransferase; GDP-L-fucose:lactose fucosyltransferase; GDP-beta-L-fucose:beta-D-galactosyl-(1->3)-N-acetyl-beta-D-glucosaminyl-(1->3)-beta-D-galactosyl-(1->4)-beta-D-glucosyl-(1&harr,1)-ceramide 2-alpha-L-fucosyltransferase; GDP-beta-L-fucose:beta-D-galactosyl-R 2-alpha-L-fucosyltransferase
galactoside 2-alpha-L-fucosyltransferase / xyloglucan alpha-(1,2)-fucosyltransferase (FUT1) (FT1) (rxn31285): GDP-L-fucose + Galactosylgloboside <=> GDP + Globo-H. EC 2.4.1.69; KEGG R05968; not balanced as written (CPDFORMERROR)
galactoside 2-alpha-L-fucosyltransferase / xyloglucan alpha-(1,2)-fucosyltransferase (FUT1) (FT1) (rxn31293): GDP-L-fucose + Lc4Cer <=> GDP + IV2Fuc-nLc4Cer. EC 2.4.1.69; KEGG R06024; not balanced as written (CPDFORMERROR)
galactoside 2-alpha-L-fucosyltransferase / xyloglucan alpha-(1,2)-fucosyltransferase (FUT1) (FT1) (rxn31295): GDP-L-fucose + G00057 <=> GDP + Type IIIH glycolipid. EC 2.4.1.69; not balanced as written (CPDFORMERROR)
galactoside 2-alpha-L-fucosyltransferase / xyloglucan alpha-(1,2)-fucosyltransferase (FUT1) (FT1) (rxn31296): GDP-L-fucose + nLc6Cer <=> GDP + VI2Fuc-nLc6. EC 2.4.1.69; KEGG R06035; not balanced as written (CPDFORMERROR)
galactoside 2-alpha-L-fucosyltransferase / xyloglucan alpha-(1,2)-fucosyltransferase (FUT1) (FT1) (rxn31297): GDP-L-fucose + G00073 <=> GDP + G00074. EC 2.4.1.69; not balanced as written (CPDFORMERROR)
galactoside 2-alpha-L-fucosyltransferase / xyloglucan alpha-(1,2)-fucosyltransferase (FUT1) (FT1) (rxn31298): GDP-L-fucose + iso-nLc8Cer <=> GDP + Monofucosyllactoisooctaosylceramide. EC 2.4.1.69; KEGG R06085; not balanced as written (CPDFORMERROR)
galactoside 2-alpha-L-fucosyltransferase / xyloglucan alpha-(1,2)-fucosyltransferase (FUT1) (FT1) (rxn31299): GDP-L-fucose + Monofucosyllactoisooctaosylceramide <=> GDP + G00079. EC 2.4.1.69; not balanced as written (CPDFORMERROR)
galactoside 2-alpha-L-fucosyltransferase / xyloglucan alpha-(1,2)-fucosyltransferase (FUT1) (FT1) (rxn31301): GDP-L-fucose + Lc4Cer <=> GDP + IV2Fuc-Lc4Cer. EC 2.4.1.69; KEGG R06156; not balanced as written (MI:C:-15/H:-30/R:1|CI:-1)
galactoside 2-alpha-L-fucosyltransferase / xyloglucan alpha-(1,2)-fucosyltransferase (FUT1) (FT1) (rxn31302): GDP-L-fucose + G00038 <=> GDP + Type IB glycolipid. EC 2.4.1.69; not balanced as written (CPDFORMERROR)
GDP-beta-L-fucose:beta-D-galactosyl-(1->3)-N-acetyl-beta-D-glucosaminyl-(1->3)-beta-D-galactosyl-(1->4)-beta-D-glucosyl-(1<->1)-ceramide 2-alpha-L-fucosyltransferase (rxn38108): beta-D-Galactosyl-R + GUANOSINE_DIPHOSPHATE_FUCOSE <=> GDP + H+ + alpha-L-Fucosyl-(1->2)-D-galactosyl-R. EC 2.4.1.69
unnamed reaction (rxn40931): Lc4Cer + GDP-beta-L-fucose <=> GDP + H+ + III2-a-Fucosyllactotetraosylceramides. EC 2.4.1.69; MetaCyc GALACTOSIDE-2-L-FUCOSYLTRANSFERASE-RXN
UDP-N-acetyl-D-glucosamine:poly(ribitol-phosphate) N-acetyl-D-glucosaminyltransferase (rxn06226): UDP-N-acetylglucosamine + (Ribitol phosphate)n <=> UDP + H+ + N-Acetyl-D-glucosaminyl-poly(ribitol phosphate). EC 2.4.1.70; KEGG R02717; MetaCyc 2.4.1.70-RXN; also called N-acetyl-D-glucosaminyltransferase; UDP acetylglucosamine-poly(ribitol phosphate) acetylglucosaminyltransferase; UDP-N-acetyl-D-glucosamine:poly(ribitol-phosphate); poly(ribitol-phosphate) N-acetylglucosaminyltransferase
unnamed reaction (rxn45439): UDP-N-acetylglucosamine + CPD-19303 <=> UDP + H+ + CPD-19793. EC 2.4.1.70; MetaCyc 2.4.1.53-RXN
UDPglucose:arylamine N-D-glucosyltransferase (rxn01720): UDP-glucose + Aniline <=> UDP + H+ + N-D-Glucosylarylamine. EC 2.4.1.71; KEGG R02388
UDP-glucose:arylamine N-D-glucosyltransferase (rxn19195): 5 H+ + Aryl-Amines + UDP-GLUCOSE <=> UDP + N-D-Glucosylarylamine. EC 2.4.1.71; MetaCyc ARYLAMINE-GLUCOSYLTRANSFERASE-RXN; also called UDP glucose-arylamine glucosyltransferase; arylamine glucosyltransferase; uridine diphosphoglucose-arylamine glucosyltransferase; not balanced as written (MI:H:-1/R:-5|CI:-6)
unnamed reaction (rxn47249): UDP-glucose + Aryl-Amines <=> UDP + H+ + N-D-Glucosylarylamine. EC 2.4.1.71; MetaCyc ARYLAMINE-GLUCOSYLTRANSFERASE-RXN; not balanced as written (MI:H:5/R:-5)
UDPglucose:arylamine N-D-glucosyltransferase (rxn06066): UDP-glucose + LPS <=> UDP + alpha-D-Glucosyllipopolysaccharide. EC 2.4.1.73; KEGG R01995; not balanced as written (CPDFORMERROR)
uridine diphosphoglucose-galactosylpolysaccharide glucosyltransferase (rxn17612): Lipopolysaccharides + UDP-GLUCOSE <=> UDP + Glucosyl-Lipopolysaccharides. EC 2.4.1.73; MetaCyc 2.4.1.73-RXN; also called UDP-glucose:galactosyl-lipopolysaccharide alpha-D-glucosyltransferase; lipopolysaccharide glucosyltransferase II; not balanced as written (CPDFORMERROR)
UDPgalactose:glycosaminoglycan D-galactosyltransferase (rxn06544): UDP-galactose + Glycosaminoglycan <=> UDP + D-Galactosylglycosaminoglycan. EC 2.4.1.74; KEGG R03981; also called UDP-alpha-D-galactose:glycosaminoglycan D-galactosyltransferase; not balanced as written (CPDFORMERROR)
uridine diphosphogalactose-mucopolysaccharide galactosyltransferase (rxn17613): UDP-galactose + Glycosaminoglycans <=> UDP + H+ + D-Galactosylglycosaminoglycans. EC 2.4.1.74; MetaCyc 2.4.1.74-RXN; also called UDP-galactose:glycosaminoglycan D-galactosyltransferase; glycosaminoglycan galactosyltransferase
unnamed reaction (rxn46195): Glycosaminoglycans + UDP-D-galactopyranose <=> UDP + H+ + D-Galactosylglycosaminoglycans. EC 2.4.1.74; MetaCyc 2.4.1.74-RXN
UDPglucose:phosphopolyprenol D-glucosyltransferase (rxn06338): UDP-glucose + H+ + Polyprenyl phosphate <=> UDP + Polyprenylphosphate-glucose. EC 2.4.1.78; KEGG R03190; not balanced as written (MI:C:-10/H:-17|CI:-1)
UDP-glucose:polyprenol monophosphate glucosyltransferase (rxn17614): H+ + Polyprenyl phosphate + UDP-GLUCOSE <=> UDP + Polyprenylphosphate-glucose. EC 2.4.1.78; MetaCyc 2.4.1.78-RXN; also called UDP-glucose:phosphopolyprenol D-glucosyltransferase; phosphopolyprenol glucosyltransferase; uridine diphosphoglucose-polyprenol monophosphate glucosyltransferase; not balanced as written (MI:C:-10/H:-17|CI:-1)
unnamed reaction (rxn46510): UDP-glucose + di-trans,poly-cis-Undecaprenyl phosphate <=> UDP + beta-D-glucosyl ditrans,octacis-undecaprenyl phosphate. EC 2.4.1.78; MetaCyc 2.4.1.78-RXN
UDP-N-Acetyl-D-galactosamine:D-galactosyl-1,4-D-galactosyl-1,4--D-glucosylceramide beta-N-acetyl-D-galactosaminyltransferase (rxn03905): UDP-N-acetyl-D-galactosamine + Trihexosylceramide <=> UDP + H+ + Globoside. EC 2.4.1.79; KEGG R05631; MetaCyc 2.4.1.79-RXN; also called UDP-N-Acetyl-D-galactosamine:D-galactosyl-1,4-D-galactosyl-1,4--D-; UDP-N-acetyl-D-galactosamine:alpha-D-galactosyl-(1->4)-beta-D-galactosyl-(1->4)-beta-D-glucosyl-(1&harr,1)-ceramide 3III-beta-N-acetyl-D-galactosaminyltransferase; UDP-N-acetyl-D-galactosamine:alpha-D-galactosyl-(1->4)-beta-D-galactosyl-(1->4)-beta-D-glucosyl-(1&harr,1)-ceramide III3-beta-N-acetyl-D-galactosaminyltransferase; UDP-N-acetyl-D-galactosamine:alpha-D-galactosyl-(1->4)-beta-D-galactosyl-(1->4)-beta-D-glucosylceramide 3III-beta-N-acetyl-D-galactosaminyltransferase
unnamed reaction (rxn44647): Trihexosylceramide + UDP-GalNAc <=> UDP + H+ + Globoside. EC 2.4.1.79; MetaCyc 2.4.1.79-RXN; Rhea 22252, 22253, 22254, 22255
UDP-glucose:N-acylsphingosine D-glucosyltransferase (rxn01088): UDP-glucose + Ceramide <=> UDP + H+ + Glucocerebroside. EC 2.4.1.80; KEGG R01497, R06275; MetaCyc CERAMIDE-GLUCOSYLTRANSFERASE-RXN; also called UDPglucose:N-acylsphingosine D-glucosyltransferase
glucosylceramide synthase (rxn19284): H+ + Ceramides + UDP-GLUCOSE <=> UDP + Glucosyl-Ceramides. EC 2.4.1.80; MetaCyc CERAMIDE-GLUCOSYLTRANSFERASE-RXN; also called UDP-glucose:N-acylsphingosine D-glucosyltransferase; UDP-glucose:ceramide glucosyltransferase; ceramide glucosyltransferase; ceramide:UDP-Glc glucosyltransferase; not balanced as written (MI:C:15/H:29/R:-1|CI:-2)
RXN-7793.c (rxn24443): Plant-Ceramides-I + UDP-GLUCOSE <=> UDP + H+ + Glucosyl-Ceramides. EC 2.4.1.80; MetaCyc RXN-7793
RXN-7793.r (rxn24444): Plant-Ceramides-I + UDP-GLUCOSE <=> UDP + H+ + Glucosyl-Ceramides. EC 2.4.1.80; MetaCyc RXN-7793; obsolete duplicate of rxn24443
unnamed reaction (rxn43727): UDP-glucose + CPD3DJ-82 <=> UDP + H+ + Glucosyl-acyl-sphinganines. EC 2.4.1.80; MetaCyc RXN-7793
UDPglucose:5,7,3',4'-tetrahydroxyflavone 7-O-beta-D-glucosyltransferase (rxn02551): UDP-glucose + Apigenin => UDP + H+ + Cosmetin. EC 2.4.1.81; dG'0 -17.6 +/- 0.5 kcal/mol (eQuilibrator); KEGG R03574; MetaCyc RXN-5021; Rhea 59760, 59761, 59762, 59763; also called 7-O-beta-D-glucosyltransferase; UDPglucose:5,7,3',4'-tetrahydroxyflavone
UDPglucose:5,7,3',4'-tetrahydroxyflavone 7-O-beta-D-glucosyltransferase (rxn02562): UDP-glucose + Luteolin <=> UDP + Luteolin 7-O-glucoside. EC 2.4.1.81; KEGG R03588; MetaCyc FLAVONE-7-O-BETA-GLUCOSYLTRANSFERASE-RXN; Rhea 19577, 19578, 19579, 19580; also called 7-O-beta-D-glucosyltransferase; UDP-glucose-apigenin beta-glucosyltransferase; UDP-glucose-luteolin beta-D-glucosyltransferase; UDP-glucose:5,7,3',4'-tetrahydroxyflavone 7-O-beta-D-glucosyltransferase
flavone 7-O-beta-glucosyltransferase (rxn19706): Luteolin + UDP-GLUCOSE <=> UDP + Luteolin 7-O-glucoside. EC 2.4.1.81; MetaCyc FLAVONE-7-O-BETA-GLUCOSYLTRANSFERASE-RXN; also called UDP-glucose-apigenin beta-glucosyltransferase; UDP-glucose-luteolin beta-D-glucosyltransferase; UDP-glucose:5,7,3',4'-tetrahydroxyflavone 7-O-beta-D-glucosyltransferase; UDP-glucosyltransferase (ambiguous)
RXN-5021.c (rxn24033): Apigenin + UDP-GLUCOSE => UDP + H+ + Cosmetin. EC 2.4.1.81; dG'0 -18.2 +/- 0.4 kcal/mol (eQuilibrator); MetaCyc RXN-5021
1-alpha-D-Galactosyl-myo-inositol:sucrose 6-alpha-D-galactosyltransferase (rxn01738): Sucrose + Galactinol <=> L-Inositol + Melitose. EC 2.4.1.82; dG'0 -0.8 +/- 1.8 kcal/mol (dGPredictor); KEGG R02411, R06071; MetaCyc 2.4.1.82-RXN; Rhea 20161, 20162, 20163, 20164; also called 1-alpha-D-Galactosyl-myo-inositol:sucrose; 6-alpha-D-galactosyltransferase; RafS; alpha-D-galactosyl-(1->3)-1D-myo-inositol:sucrose 6-alpha-D-galactosyltransferase
2.4.1.82-RXN.d (rxn33683): Sucrose + Galactinol <=> L-Inositol + Melitose. EC 2.4.1.82; dG'0 -0.8 +/- 1.8 kcal/mol (dGPredictor); KEGG R02411, R06071; MetaCyc 2.4.1.82-RXN; Rhea 20161, 20162, 20163, 20164; also called 1-alpha-D-Galactosyl-myo-inositol:sucrose; 1-alpha-D-Galactosyl-myo-inositol:sucrose 6-alpha-D-galactosyltransferase; 1-alpha-D-galactosyl-myo-inositol:sucrose 6-alpha-D-galactosyltransferase; 6-alpha-D-galactosyltransferase; obsolete duplicate of rxn01738
GDPmannose:dolichyl-phosphate O-beta-D-mannosyltransferase (rxn05918): GDP-mannose + Dolichyl phosphate <=> GDP + Dolichyl phosphate D-mannose. EC 2.4.1.83; KEGG R01009; BiGG DPM1; also called Dolichol-phosphate mannosyltransferase
dolichyl-phosphate mannose synthase (rxn17615): GDP-mannose + DOLICHOLP <=> GDP + CPD-171. EC 2.4.1.83; MetaCyc 2.4.1.83-RXN; also called GDP-Man:DolP mannosyltransferase; GDP-mannose-dolichol phosphate mannosyltransferase; GDP-mannose-dolichylmonophosphate mannosyltransferase; GDP-mannose:dolichyl-phosphate beta-D-mannosyltransferase
dolichyl-phosphate mannose synthase (rxn17616): GDP-mannose + DOLICHOLP <=> GDP + CPD-171. EC 2.4.1.83; MetaCyc 2.4.1.83-RXN; also called GDP-Man:DolP mannosyltransferase; GDP-mannose-dolichol phosphate mannosyltransferase; GDP-mannose-dolichylmonophosphate mannosyltransferase; GDP-mannose:dolichyl-phosphate beta-D-mannosyltransferase; obsolete duplicate of rxn17615
Dolichyl-phosphate beta-D-mannosyltransferase (rxn32448): GDP-mannose + Dolichyl phosphate <=> GDP + CPD-171. EC 2.4.1.83; not balanced as written (MI:C:55/H:88)
Dolichyl-phosphate beta-D-mannosyltransferase (rxn32453): GDP-mannose + Dolichyl phosphate <=> GDP + CPD-171. EC 2.4.1.83; not balanced as written (MI:C:55/H:88); obsolete duplicate of rxn32448, rxn32457, rxn32461
Dolichyl-phosphate beta-D-mannosyltransferase (rxn32457): GDP-mannose + Dolichyl phosphate <=> GDP + CPD-171. EC 2.4.1.83; not balanced as written (MI:C:55/H:88); obsolete duplicate of rxn32448, rxn32453, rxn32461
Dolichyl-phosphate beta-D-mannosyltransferase (rxn32461): GDP-mannose + Dolichyl phosphate <=> GDP + CPD-171. EC 2.4.1.83; not balanced as written (MI:C:55/H:88); obsolete duplicate of rxn32448, rxn32453, rxn32457
unnamed reaction (rxn43915): GDP-mannose + omega-saturated C55 dolichol phosphate <=> GDP + beta-D-mannosyl-(C55 omega-saturated dolichyl phosphate). EC 2.4.1.83; MetaCyc RXN-16602
UDPglucose:(S)-4-hydroxymandelonitrile beta-D-glucosyltransferase (rxn02991): UDP-glucose + (S)-4-Hydroxymandelonitrile <=> UDP + H+ + Dhurrin. EC 2.4.1.85; dG'0 -2.0 +/- 0.6 kcal/mol (eQuilibrator); KEGG R04296; MetaCyc RXN-743; Rhea 12853, 12854, 12855, 12856; also called UDP-D-glucose:(S)-4-hydroxymandelonitrile beta-D-glucosyltransferase; UDP-glucose-p-hydroxymandelonitrile glucosyltransferase; UDP-glucose:(S)-4-hydroxymandelonitrile beta-D-glucosyltransferase; UDP-glucose:p-hydroxymandelonitrile-O-glucosyltransferase
uridine diphosphoglucose:aldehyde cyanohydrin beta-glucosyltransferase (rxn24291): (S)-4-Hydroxymandelonitrile + UDP-GLUCOSE <=> UDP + H+ + Dhurrin. EC 2.4.1.85; dG'0 -2.6 +/- 0.5 kcal/mol (eQuilibrator); MetaCyc RXN-743; also called UDP-D-glucose:(S)-4-hydroxymandelonitrile beta-D-glucosyltransferase; UDP-glucose-p-hydroxymandelonitrile glucosyltransferase; UDP-glucose:(S)-4-hydroxymandelonitrile beta-D-glucosyltransferase; UDP-glucose:p-hydroxymandelonitrile-O-glucosyltransferase
uridine diphosphoglucose:aldehyde cyanohydrin beta-glucosyltransferase (rxn37789): (S)-4-Hydroxymandelonitrile + UDP-GLUCOSE <=> UDP + H+ + Dhurrin. EC 2.4.1.85; dG'0 -2.6 +/- 0.5 kcal/mol (eQuilibrator); MetaCyc RXN-743; also called UDP-D-glucose:(S)-4-hydroxymandelonitrile beta-D-glucosyltransferase; UDP-glucose-p-hydroxymandelonitrile glucosyltransferase; UDP-glucose:(S)-4-hydroxymandelonitrile beta-D-glucosyltransferase; UDP-glucose:p-hydroxymandelonitrile-O-glucosyltransferase; obsolete duplicate of rxn24291
UDPgalactose:N-acetyl-D-glucosaminyl-1,3-D-galactosyl-1,4-D-glucosylceramide beta-D-galactosyltransferase (rxn03162): UDP-galactose + Ceramidetrihexoside <=> UDP + H+ + Lc4Cer. EC 2.4.1.86; KEGG R04610; MetaCyc 2.4.1.86-RXN; also called 1-4)galactosyltransferase; GalT-4; UDP-Gal:LcOse3Cer(beta; UDP-galactose:N-acetyl-D-glucosaminyl-(1->3)-D-galactosyl-(1->4)-D-glucosylceramide 3-beta-D-galactosyltransferase
unnamed reaction (rxn40857): N-Acetyl-beta-D-glucosaminyl-glycopeptide + UDP-D-galactopyranose <=> UDP + H+ + 1,3-beta-D-Galactosyl-N-acetyl-D-glucosaminyl-R. EC 2.4.1.86; MetaCyc RXN-18259; Rhea 53432, 53433, 53434, 53435
UDPgalactose:beta-D-galactosyl-1,4-N-acetyl-D-glucosamine 3-alpha-D-galactosyltransferase (rxn03123): UDP-galactose + N-Acetyllactosamine <=> UDP + H+ + alpha-D-Galactosyl-1,3-beta-D-galactosyl-1,4-N-acetyl-D-glucosamine. EC 2.4.1.87; dG'0 -0.9 +/- 0.6 kcal/mol (eQuilibrator); KEGG R04531; MetaCyc 2.4.1.124-RXN; also called 3-alpha-D-galactosyltransferase; N-acetyllactosamine 3-alpha-galactosyltransferase; UDP-alpha-D-galactose:N-acetyllactosamine 3-alpha-D-galactosyltransferase; UDPgalactose:beta-D-galactosyl-1,4-N-acetyl-D-glucosamine
UDPgalactose:beta-D-galactosyl-beta-1,4-N-acetyl-D-glucosaminyl- (rxn03158): UDP-galactose + beta-D-Galactosyl-beta-1,4-N-acetyl-D-glucosaminylglycopeptide <=> UDP + H+ + alpha-D-Galactosyl-1,3-D-galactosylbeta-1,4-N-acetyglucosaminyl- glycopeptide. EC 2.4.1.87; also called glycopeptide alpha-1,3-D-galactosyltransferase
UDPgalactose:beta-D-galactosyl-1,4-N-acetyl-D-glucosaminide alpha-1,3-galactosyltransferase (rxn06244): UDP-galactose + beta-D-Galactosyl-1,4-N-acetyl-D-glucosaminyl-R <=> UDP + H+ + alpha-D-Galactosyl-1,3-beta-D-galactosyl-1,4-N-acetyl-D- glucosaminyl-R. EC 2.4.1.87; KEGG R02791; also called UDP-alpha-D-galactose:beta-D-galactosyl-(1->4)-beta-N-acetyl-D-glucosaminyl-R 3-alpha-D-galactosyltransferase; UDPgalactose:beta-D-galactosyl-1,4-N-acetyl-D-glucosaminide; alpha-1,3-galactosyltransferase
uridine diphosphogalactose-acetyllactosamine galactosyltransferase (rxn17531): UDP-galactose + B-D-Gal-14-B-D-NAcGln-Glglycopeptides <=> UDP + H+ + ALPHA-D-GALACTOSYL-ETCETERA-GLUCOSAMINYL. EC 2.4.1.87; MetaCyc 2.4.1.151-RXN; also called N-acetyllactosaminide 3-alpha-galactosyltransferase; UDP-Gal:Galbeta1->4GlcNAc-R alpha1->3-galactosyltransferase; UDP-Gal:N-acetyllactosaminide alpha(1,3)-galactosyltransferase; UDP-Gal:N-acetyllactosaminide alpha-1,3-D-galactosyltransferase; not balanced as written (MI:C:-14/H:-23/N:-1/O:-10)
N-acetyllactosamine 3-alpha-galactosyltransferase (rxn37920): UDP-galactose + N-Acetyllactosamine <=> UDP + H+ + alpha-D-Galactosyl-1,3-beta-D-galactosyl-1,4-N-acetyl-D-glucosamine. EC 2.4.1.87; dG'0 -0.9 +/- 0.6 kcal/mol (eQuilibrator); KEGG R04531; MetaCyc 2.4.1.124-RXN; also called 3-alpha-D-galactosyltransferase; UDP-alpha-D-galactose:N-acetyllactosamine 3-alpha-D-galactosyltransferase; UDPgalactose:beta-D-galactosyl-1,4-N-acetyl-D-glucosamine; UDPgalactose:beta-D-galactosyl-1,4-N-acetyl-D-glucosamine 3-alpha-D-galactosyltransferase; obsolete duplicate of rxn03123, rxn37921
N-acetyllactosamine 3-alpha-galactosyltransferase (rxn37921): UDP-galactose + N-Acetyllactosamine <=> UDP + H+ + alpha-D-Galactosyl-1,3-beta-D-galactosyl-1,4-N-acetyl-D-glucosamine. EC 2.4.1.87; dG'0 -0.9 +/- 0.6 kcal/mol (eQuilibrator); KEGG R04531; MetaCyc 2.4.1.124-RXN; also called 3-alpha-D-galactosyltransferase; UDP-alpha-D-galactose:N-acetyllactosamine 3-alpha-D-galactosyltransferase; UDPgalactose:beta-D-galactosyl-1,4-N-acetyl-D-glucosamine; UDPgalactose:beta-D-galactosyl-1,4-N-acetyl-D-glucosamine 3-alpha-D-galactosyltransferase; obsolete duplicate of rxn03123, rxn37920
2.4.1.151-RXN.e (rxn37925): UDP-galactose + B-D-Gal-14-B-D-NAcGln-Glglycopeptides <=> UDP + H+ + ALPHA-D-GALACTOSYL-ETCETERA-GLUCOSAMINYL. EC 2.4.1.87; MetaCyc 2.4.1.151-RXN; also called N-acetyllactosaminide 3-alpha-galactosyltransferase; UDP-Gal:Galbeta1->4GlcNAc-R alpha1->3-galactosyltransferase; UDP-Gal:N-acetyllactosaminide alpha(1,3)-galactosyltransferase; UDP-Gal:N-acetyllactosaminide alpha-1,3-D-galactosyltransferase; not balanced as written (MI:C:-14/H:-23/N:-1/O:-10); obsolete duplicate of rxn17531, rxn37926
2.4.1.151-RXN.g (rxn37926): UDP-galactose + B-D-Gal-14-B-D-NAcGln-Glglycopeptides <=> UDP + H+ + ALPHA-D-GALACTOSYL-ETCETERA-GLUCOSAMINYL. EC 2.4.1.87; MetaCyc 2.4.1.151-RXN; also called N-acetyllactosaminide 3-alpha-galactosyltransferase; UDP-Gal:Galbeta1->4GlcNAc-R alpha1->3-galactosyltransferase; UDP-Gal:N-acetyllactosaminide alpha(1,3)-galactosyltransferase; UDP-Gal:N-acetyllactosaminide alpha-1,3-D-galactosyltransferase; not balanced as written (MI:C:-14/H:-23/N:-1/O:-10); obsolete duplicate of rxn17531, rxn37925
N-acetyllactosamine 3-alpha-galactosyltransferase (rxn42833): N-Acetyllactosamine + UDP-D-galactopyranose <=> UDP + H+ + alpha-D-Galactosyl-1,3-beta-D-galactosyl-1,4-N-acetyl-D-glucosamine. EC 2.4.1.87; dG'0 -1.5 +/- 0.5 kcal/mol (eQuilibrator); MetaCyc 2.4.1.124-RXN
UDP-N-acetyl-D-galactosamine:N-acetyl-D-galactosaminyl-1,3-D-galactosyl-1,4-D-galactosyl-1,4-D-glucosylceramide alpha-N-acetylgalactosaminyltransferase (rxn02920): UDP-N-acetyl-D-galactosamine + Globoside <=> UDP + H+ + Forssman hapten. EC 2.4.1.88; KEGG R04182; MetaCyc 2.4.1.88-RXN; also called Forssman synthase; UDP-N-acetyl-D-galactosamine:N-acetyl-D-galactosaminyl-(1->3)-D-galactosyl-(1->4)-D-galactosyl-(1->4)-D-glucosyl-(1&harr,1)-ceramide alpha-N-acetyl-D-galactosaminyltransferase; UDP-N-acetyl-D-galactosamine:N-acetyl-D-galactosaminyl-1,3-D-; UDP-N-acetyl-D-galactosamine:N-acetyl-D-galactosaminyl-1,3-D-galactosyl-1,4-D-galactosyl-1,4-D-glucosylceramide alpha-N-acetyl-D-galactosaminyltransferase
unnamed reaction (rxn42491): Globoside + UDP-GalNAc <=> UDP + H+ + Forssman hapten. EC 2.4.1.88; MetaCyc 2.4.1.88-RXN
UDP-galactose:N-acetyl-D-glucosamine 4-beta-D-galactosyltransferase (rxn00896): UDP-galactose + N-Acetyl-D-glucosamine <=> UDP + H+ + N-Acetyllactosamine. EC 2.4.1.90; dG'0 -0.3 +/- 0.7 kcal/mol (eQuilibrator); KEGG R01205, R06055; also called UDP-alpha-D-galactose:N-acetyl-D-glucosamine 4-beta-D-galactosyltransferase; UDPgalactose:N-acetyl-D-glucosamine 4-beta-D-galactosyltransferase
UDP-galactose:N-acetyl-D-glucosamine 4-beta-D-galactosyltransferase (rxn15159): UDP-galactose + N-Acetyl-beta-D-glucosamine <=> UDP + H+ + N-Acetyllactosamine. EC 2.4.1.90; dG'0 -0.9 +/- 0.6 kcal/mol (eQuilibrator); KEGG R01205, R06055; MetaCyc N-ACETYLLACTOSAMINE-SYNTHASE-RXN; also called Gal-T; N-acetyllactosamine synthase; N-acetyllactosamine synthetase; NAL synthetase
unnamed reaction (rxn42574): N-Acetyl-D-glucosamine + UDP-D-galactopyranose <=> UDP + H+ + N-Acetyllactosamine. EC 2.4.1.90; dG'0 -0.9 +/- 0.6 kcal/mol (eQuilibrator); MetaCyc N-ACETYLLACTOSAMINE-SYNTHASE-RXN; Rhea 17745, 17746, 17747, 17748
UDPglucose:flavonol 3-O-D-glucosyltransferase (rxn01557): UDP-glucose + Quercetin => UDP + 2 H+ + Isotrifoliin. EC 2.4.1.91; KEGG R02158; MetaCyc RXN-10787
UDPglucose:flavonol 3-O-D-glucosyltransferase (rxn02340): UDP-glucose + Flavonol => UDP + H+ + Flavonol 3-O-D-glucoside. EC 2.4.1.91; dG'0 -18.2 +/- 0.5 kcal/mol (eQuilibrator); KEGG R03267
UDPglucose:flavonol 3-O-D-glucosyltransferase (rxn04463): UDP-glucose + Luteolin => UDP + H+ + Kaempferol 3-O-glucoside. EC 2.4.1.91; dG'0 -17.7 +/- 0.5 kcal/mol (eQuilibrator); KEGG R06611; MetaCyc RXN1F-461
flavonol 3-O-glucosyltransferase (rxn19708): Flavonols + UDP-GLUCOSE <=> UDP + Flavonol-3-O-B-D-Glucosides. EC 2.4.1.91; MetaCyc FLAVONOL-3-O-GLUCOSYLTRANSFERASE-RXN; also called GTI; UDP-glucose:flavonol 3-O-D-glucosyltransferase; UDP-glucose:flavonol 3-O-glucosyltransferase; UDPG:flavonoid-3-O-glucosyltransferase
RXN1F-461.c (rxn26524): Kaempferol + UDP-GLUCOSE => UDP + H+ + Kaempferol 3-O-glucoside. EC 2.4.1.91; dG'0 -19.0 +/- 0.4 kcal/mol (eQuilibrator); MetaCyc RXN1F-461
RXN1F-462.c (rxn26525): Quercetin + UDP-GLUCOSE <=> UDP + 2 H+ + glucosyl 3-quercetin. EC 2.4.1.91; MetaCyc RXN1F-462
UDP-glucoronosyl/UDP-glucosyl transferase family protein (rxn31374): UDP-glucose + Pelargonidin <=> UDP + Pelargonidin 3-glucoside. EC 2.4.1.91; not balanced as written (CPDFORMERROR)
UDP-glucoronosyl/UDP-glucosyl transferase family protein (rxn31375): UDP-glucose + Cyanidin <=> UDP + Cyanidin 3-O-glucoside. EC 2.4.1.91; not balanced as written (CPDFORMERROR)
UDP-glucoronosyl/UDP-glucosyl transferase family protein (rxn31376): UDP-glucose + Delphinidin <=> UDP + Mirtillin. EC 2.4.1.91; not balanced as written (CPDFORMERROR)
flavonol 3-O-glucosyltransferase (rxn36717): UDP-glucose + cis-Dihydroquercetin => UDP + 4 H+ + glucosyl 3-quercetin. EC 2.4.1.91; MetaCyc FLAVONOL-3-O-GLUCOSYLTRANSFERASE-RXN; also called GTI; UDP-glucose:flavonol 3-O-D-glucosyltransferase; UDP-glucose:flavonol 3-O-glucosyltransferase; UDPG:flavonoid-3-O-glucosyltransferase; not balanced as written (CI:2)
flavonol 3-O-glucosyltransferase (rxn36718): UDP-glucose + Quercetin <=> UDP + 2 H+ + glucosyl 3-quercetin. EC 2.4.1.91; MetaCyc FLAVONOL-3-O-GLUCOSYLTRANSFERASE-RXN, RXN1F-462; Rhea 61180, 61181, 61182, 61183; also called GTI; UDP-glucose:flavonol 3-O-D-glucosyltransferase; UDP-glucose:flavonol 3-O-glucosyltransferase; UDPG:flavonoid-3-O-glucosyltransferase
flavonol 3-O-glucosyltransferase (rxn37729): UDP-GLUCOSE + 7,8-Dihydroxy-2H-1-benzopyran-2-one <=> UDP + H+ + 3-O-beta-D-glucosyl-daphnetin. EC 2.4.1.91
flavonol 3-O-glucosyltransferase (rxn37730): UDP-glucose + 7,8-Dihydroxy-2H-1-benzopyran-2-one <=> UDP + H+ + 3-O-beta-D-glucosyl-daphnetin. EC 2.4.1.91
FLAVONOL-3-O-GLUCOSYLTRANSFERASE-RXN.e (rxn38101): Flavonols + UDP-GLUCOSE <=> UDP + Flavonol-3-O-B-D-Glucosides. EC 2.4.1.91; MetaCyc FLAVONOL-3-O-GLUCOSYLTRANSFERASE-RXN; also called GTI; UDP-glucose:flavonol 3-O-D-glucosyltransferase; UDP-glucose:flavonol 3-O-glucosyltransferase; UDPG:flavonoid-3-O-glucosyltransferase; obsolete duplicate of rxn19708
FLAVONOL-3-O-GLUCOSYLTRANSFERASE-RXN.e.maizeexp.CPD-10291_CPD-12575_CPD1F-437 (rxn38102): UDP-glucose + cis-Dihydroquercetin => UDP + 4 H+ + glucosyl 3-quercetin. EC 2.4.1.91; MetaCyc FLAVONOL-3-O-GLUCOSYLTRANSFERASE-RXN; also called GTI; UDP-glucose:flavonol 3-O-D-glucosyltransferase; UDP-glucose:flavonol 3-O-glucosyltransferase; UDPG:flavonoid-3-O-glucosyltransferase; not balanced as written (CI:2); obsolete duplicate of rxn36717
FLAVONOL-3-O-GLUCOSYLTRANSFERASE-RXN.e.maizeexp.CPD-12575_CPD-520_CPD1F-437 (rxn38103): UDP-glucose + Quercetin <=> UDP + 2 H+ + glucosyl 3-quercetin. EC 2.4.1.91; MetaCyc FLAVONOL-3-O-GLUCOSYLTRANSFERASE-RXN, RXN1F-462; Rhea 61180, 61181, 61182, 61183; also called GTI; UDP-glucose:flavonol 3-O-D-glucosyltransferase; UDP-glucose:flavonol 3-O-glucosyltransferase; UDPG:flavonoid-3-O-glucosyltransferase; obsolete duplicate of rxn36718
RXN1F-461.e (rxn38540): Kaempferol + UDP-GLUCOSE => UDP + H+ + Kaempferol 3-O-glucoside. EC 2.4.1.91; dG'0 -19.0 +/- 0.4 kcal/mol (eQuilibrator); MetaCyc RXN1F-461; obsolete duplicate of rxn26524
RXN1F-461.e.maizeexp.CPD-12575 (rxn38541): UDP-glucose + Kaempferol => UDP + H+ + Kaempferol 3-O-glucoside. EC 2.4.1.91; dG'0 -18.3 +/- 0.5 kcal/mol (eQuilibrator); KEGG R06611; MetaCyc RXN1F-461
RXN1F-462.e (rxn38542): Quercetin + UDP-GLUCOSE <=> UDP + 2 H+ + glucosyl 3-quercetin. EC 2.4.1.91; MetaCyc RXN1F-462; obsolete duplicate of rxn26525
UDP-N-Acetyl-D-galactosamine:(N-acetylneuraminyl)-D-galactosyl--D-glucosylceramide N-acetyl-D-galactrosaminyltransferase (rxn02494): UDP-N-acetyl-D-galactosamine + LacCer <=> UDP + H+ + GA2. EC 2.4.1.92; KEGG R03490, R05938; also called UDP-N-Acetyl-D-galactosamine:(N-acetylneuraminyl)-D-galactosyl--D-; glucosylceramide N-acetyl-D-galactrosaminyltransferase
(N-Acetylneuraminyl)-galactosylglucosylceramide N-acetylgalactosaminyltransferase (rxn03459): UDP-N-acetyl-D-galactosamine + GD3 <=> UDP + H+ + GD2. EC 2.4.1.92; KEGG R05109, R05946; also called (N-Acetylneuraminyl)-galactosylglucosylceramide; N-acetylgalactosaminyltransferase
(N-Acetylneuraminyl)-galactosylglucosylceramide N-acetylgalactosaminyltransferase (rxn06736): UDP-N-acetyl-D-galactosamine + GM3 <=> UDP + H+ + GM2. EC 2.4.1.92; KEGG R04584, R05939; also called (N-Acetylneuraminyl)-galactosylglucosylceramide; N-acetylgalactosaminyltransferase; UDP-N-Acetyl-D-galactosamine:N-acetylneuraminyl-2,3-alpha-D-; beta-1,4-N-acetyl-galactosaminyltransferase
GM2 synthase (rxn17617): UDP-N-acetyl-D-galactosamine + GM3 <=> UDP + H+ + CPD-1100. EC 2.4.1.92; MetaCyc 2.4.1.92-RXN; also called (N-acetylneuraminyl)-galactosylglucosylceramide N-acetylgalactosaminyltransferase; GM2/GD2-synthase; GalNAc-T; UDP acetylgalactosamine-(N-acetylneuraminyl)-D-galactosyl-D-glucosylceramide acetylgalactosaminyltransferase
unnamed reaction (rxn41155): GD3 + UDP-GalNAc <=> UDP + H+ + Ganglioside-GD2. EC 2.4.1.92; MetaCyc RXN-18274; Rhea 41816, 41817, 41818, 41819
UDP-N-acetyl-D-glucosamine:protein (rxn05837): UDP-N-acetylglucosamine + Protein <=> UDP + 4-N-(N-Acetyl-D-glucosaminyl)-protein. EC 2.4.1.94; also called beta-N-acetyl-D-glucosaminyltransferase; not balanced as written (MI:C:1/N:1|CI:-1)
UDP-N-acetyl-D-glucosamine:protein beta-N-acetyl-D-glucosaminyltransferase (rxn14380): UDP-N-acetylglucosamine + Protein asparagine <=> UDP + H+ + 4-N-(N-Acetyl-D-glucosaminyl)-protein. EC 2.4.1.94; KEGG R00417; also called UDP-N-acetyl-D-glucosamine:proteinbeta-N-acetyl-D-glucosaminyltransferase
N-acetylglucosaminyltransferase I (rxn17618): UDP-N-acetylglucosamine + Protein-L-Asparagine <=> UDP + H+ + CPD-8541. EC 2.4.1.94; MetaCyc 2.4.1.94-RXN; also called UDP-N-acetyl-D-glucosamine:[protein]-L-asparagine beta-N-acetyl-D-glucosaminyl-transferase; protein N-acetylglucosaminyltransferase; uridine diphospho-N-acetylglucosamine:polypeptide beta-N-acetylglucosaminyltransferase; uridine diphosphoacetylglucosamine-protein acetylglucosaminyltransferase
bilirubin-glucuronoside:bilirubin-glucuronoside D-glucuronosyltransferase (rxn00045): 2 Bilirubin-glucuronoside <=> Bilirubin + Bilirubin-bisglucuronoside. EC 2.4.1.95; dG'0 0.0 +/- 0.0 kcal/mol (eQuilibrator); KEGG R00062; MetaCyc 2.4.1.95-RXN; also called Bilirubin-glucuronoside:bilirubin-glucuronoside; D-glucuronosyltransferase; bilirubin glucuronoside glucuronosyltransferase; bilirubin monoglucuronide transglucuronidase
UDP-galactose:sn-glycerol-3-phosphate 1-alpha-D-galactosyltransferase (rxn00619): UDP-galactose + Glycerol-3-phosphate <=> UDP + H+ + alpha-D-Galactosyl-(1,1')-sn-glycerol 3-phosphate. EC 2.4.1.96; dG'0 -1.0 +/- 0.8 kcal/mol (eQuilibrator); KEGG R00854; MetaCyc 2.4.1.96-RXN; also called UDP-Gal:sn-glycero-3-phosphoric acid 1-alpha-galactosyl-transferase; UDP-alpha-D-galactose:sn-glycerol-3-phosphate 1-alpha-D-galactosyltransferase; UDPgalactose:sn-glycerol-3-phosphate 1-alpha-D-galactosyltransferase; UDPgalactose:sn-glycerol-3-phosphate alpha-D-galactosyltransferase